Organism: Homo sapiens
Source: OmniPath curated transcription factor targets

Targets, with the resources that list them (2):
- ARNT (aryl hydrocarbon receptor nuclear translocator): TRRUST; PMID 21256954
- BTG2 (BTG anti-proliferation factor 2): TRRUST; PMID 19117054

Transcription factor: PHB2 (prohibitin 2)
